One subsystem of Ankrah2021 - Genome scale metabolic model of Drosophila gut microbe Acetobacter fabarum (BioModels MODEL2002040002), a genome-scale metabolic model of Acetobacter fabarum: 4 reactions and 1 gene.

reaction | equation | compartment | EC | gene rule | PMID
Acyl-CoA dehydrogenase (hexanoyl-CoA) | FAD + Hexanoyl-CoA (n-C6:0CoA) ⇌ FADH2 + trans-Hex-2-enoyl-CoA | cytoplasm | 1.3.8.1 | HK20_07430 | -
Acyl-CoA dehydrogenase (butanoyl-CoA) | Crotonoyl-CoA + H+ + NADH → Butanoyl-CoA + NAD+ | cytoplasm | 1.3.8.1 | HK20_07430 | -
Acyl CoA dehydrogenase  isobutyryl CoA | 2 Isobutyryl-CoA + O2 → 2 2-Methylprop-2-enoyl-CoA + 2 H2O | cytoplasm | 1.3.8.1 | HK20_07430 | -
Acyl CoA dehydrogenase  2 methylbutnoyl CoA | 2 2-Methylbutanoyl-CoA + O2 → 2 Trans-2-Methylbut-2-enoyl-CoA + 2 H2O | cytoplasm | 1.3.8.1 | HK20_07430 | -

Subsystem: Fatty acid metabolism